# EC18
Type: synthetic organic

Targets:
- HCN1 [Hcn1] (channel blocker; pEC50 4.7; mouse; PMID 22091830)
- HCN2 [Hcn2] (channel blocker; pEC50 4.7; mouse; PMID 22091830)
- HCN4 [HCN4] (channel blocker; pEC50 5.4; human; PMID 22091830)